ALG3, ALG3, alpha-1,3- mannosyltransferase (Homo sapiens)

Lipid-related gene in the LIPID MAPS Proteome Database (LMP012351). Gene ID 10195. UniProt Q92685.

Synonyms: CDG1D; CDGS4; Not56; NOT56L; D16Ertd36e;
Map Location: 3q27.1
EC Number: 2.4.1.258
Summary: This gene encodes a member of the ALG3 family. The encoded protein catalyses the addition of the first dol-P-Man derived mannose in an alpha 1,3 linkage to Man5GlcNAc2-PP-Dol. Defects in this gene have been associated with congenital disorder of glycosylation type Id (CDG-Id) characterized by abnormal N-glycosylation. Multiple transcript variants encoding different isoforms have been found for this gene. [provided by RefSeq, Nov 2008]
Catalytic Activity: Dolichyl beta-D-mannosyl phosphate + D-Man- alpha-(1->2)-D-Man-alpha-(1->2)-D-Man-alpha-(1->3)-(D-Man-alpha- (1->6))-D-Man-beta-(1->4)-D-GlcNAc-beta-(1->4)-D-GlcNAc- diphosphodolichol = D-Man-alpha-(1->2)-D-Man-alpha-(1->2)-D-Man- alpha-(1->3)-(D-Man-alpha-(1->3)-D-Man-alpha-(1->6))-D-Man-beta- (1->4)-D-GlcNAc-beta-(1->4)-D-GlcNAc-diphosphodolichol + dolichyl phosphate.
Disease: Congenital disorder of glycosylation 1D (CDG1D) [MIM:601110]: A multisystem disorder caused by a defect in glycoprotein biosynthesis and characterized by under-glycosylated serum glycoproteins. Congenital disorders of glycosylation result in a wide variety of clinical features, such as defects in the nervous system development, psychomotor retardation, dysmorphic features, hypotonia, coagulation disorders, and immunodeficiency. The broad spectrum of features reflects the critical role of N- glycoproteins during embryonic development, differentiation, and maintenance of cell functions. {ECO:0000269 PubMed:10581255, ECO:0000269 PubMed:15840742}. Note=The disease is caused by mutations affecting the gene represented in this entry.
Function: Adds the first Dol-P-Man derived mannose in an alpha-1,3 linkage to Man5GlcNAc2-PP-Dol
Pathway: Protein modification; protein glycosylation.
Similarity: Belongs to the glycosyltransferase 58 family
Subcellular Location: Endoplasmic reticulum membrane {ECO:0000305}; Multi-pass membrane protein
KEGG pathways: Metabolic pathways; N-Glycan biosynthesis; N-glycan precursor biosynthesis
Reactome pathways: Asparagine N-linked glycosylation; Biosynthesis of the N-glycan precursor (dolichol lipid-linked oligosaccharide, LLO) and transfer to a nascent protein; Metabolism of proteins; Post-translational protein modification
GO function: alpha-1,3-mannosyltransferase activity (IDA); dol-P-Man:Man(5)GlcNAc(2)-PP-Dol alpha-1,3-mannosyltransferase activity (IEA)
GO process: cellular protein metabolic process (TAS); dolichol-linked oligosaccharide biosynthetic process (TAS); mannosylation (IDA); post-translational protein modification (TAS); protein N-linked glycosylation via asparagine (TAS); protein glycosylation (NAS)
GO component: endoplasmic reticulum membrane (IDA); integral component of membrane (IEA)
Domains: Glycosyltransferase, ALG3